MNXR179865: R_R07743_c

Reaction: 8 Albireodelphin (MNXM1368868) = 11 Gentiodelphin (MNXM1371969)
Not balanced or not checked.
Compounds:
- Albireodelphin (MNXM1368868; seedM:cpd15070), C42H46O25, charge 0, SMILES O=C1C=C2OC(C3=CC(O)=C(O)C(O[C@@H]4O[C@H](CO)[C@@H](O)[C@H](O)[C@H]4O)=C3)=C(O[C@@H]3O[C@H](CO)[C@@H](O)[C@H](O)[C@H]3O)C=C2C(O[C@@H]2O[C@H](COC(=O)/C=C/C3=CC=C(O)C(O)=C3)[C@@H](O)[C@H](O)[C@H]2O)=C1
- Gentiodelphin (MNXM1371969; seedM:cpd05548), C51H52O28, charge 0, SMILES O=C1C=C2OC(C3=CC(O)=C(O)C(O[C@@H]4O[C@H](COC(=O)/C=C/C5=CC=C(O)C(O)=C5)[C@@H](O)[C@H](O)[C@H]4O)=C3)=C(O[C@@H]3O[C@H](CO)[C@@H](O)[C@H](O)[C@H]3O)C=C2C(O[C@@H]2O[C@H](COC(=O)/C=C/C3=CC=C(O)C(O)=C3)[C@@H](O)[C@H](O)[C@H]2O)=C1

The same reaction in each source database:
- ModelSEED rxn31527 (R_R07743_c): 8 Albireodelphin = 11 Gentiodelphin
